Type: protein
Organism: Homo sapiens

Targets:
[this protein] up-regulates CDK5 by binding. PMID 15013773
[this protein] up-regulates the activity of CDK5 by binding. PMID 10604467
[this protein] is a component of CDK5/[this protein] (complex). PMID 11331872

Regulator: CDK5R1
Identifier: Q15078
Protein name: Cyclin-dependent kinase 5 activator 1